EDC4 (enhancer of mRNA decapping 4)
Signalling relations curated in SPIKE. Organism: Homo sapiens.

Upstream: ATM regulates (effect not stated) EDC4 by phosphorylation [Matsuoka 2007, PMID 17525332]
Interacts with: EDC3 (Y2H) [PMID 17145710]; UPF1 (Y2H) [PMID 17145710]; DCP1A (Y2H) [PMID 16364915, 17145710]; DCP2 (Y2H) [PMID 15231747, 17145710]; ZFP36 (Y2H) [PMID 17145710]